pentadecenoyl-ACP (C15:1ACP) (cpd17031) in ModelSEED biochemistry

formula C15H27OX, charge 0, mass 224.0

Formed in:
- ATP + ACP + pentadecenoate (n-C15:1) <=> PPi + AMP + pentadecenoyl-ACP (C15:1ACP) (rxn13654, EC 6.2.1.20)
- 11 NADPH + 17 H+ + Propionyl-CoA + 6 Malonyl-acyl-carrierprotein- <=> 6 H2O + 11 NADP + CoA + 6 CO2 + 5 ACP + pentadecenoyl-ACP (C15:1ACP) (rxn13670)
Consumed in:
- Glycerol-3-phosphate + 0.25 Octadecenoyl-ACP + 0.38 Hexadecenoyl-ACP + 0.02 Octadecanoyl-ACP + 0.13 Palmitoyl-ACP + 0.13 Iso-C17:0 ACP + 0.07 Iso-C13:0 ACP + 0.12 Iso-C14:0 ACP + 0.33 iso-C15:0 ACP + 0.15 Iso-C16:0 ACP + 0.03 heptadecanoyl-ACP (n-C17:0ACP) + 0.25 heptadecenoyl ACP (C17:1ACP) + 0.02 pentadecanoyl-ACP (n-C15:0ACP) + 0.12 pentadecenoyl-ACP (C15:1ACP) <=> 1,2-diacyl-sn-glycerol 3-phosphate + 2 ACP (rxn13736)